ARSJ (Homo sapiens): relations recorded in HumanCyc
Pathway Commons derived these pairs by rule from the database's reactions. Any PMIDs belong to those reactions, and may not test the pair.

ARSJ catalyses a step that follows the step catalysed by SULT1A2 [PMID 447677]; SULT2A1 [PMID 10854859, 11377982]; SULT2B1 [PMID 9799594, 16855051].
ARSJ catalyses a step that precedes the step catalysed by HSD3B1 [PMID 2770297]; HSD3B2 [PMID 2770297]; PAPSS1 [PMID 9668121]; PAPSS2 [PMID 9668121]; SULT1A2 [PMID 447677]; SULT2A1 [PMID 10854859, 11377982]; SULT2B1 [PMID 9799594, 16855051].
ARSJ controls consumption of aryl sulfate; dehydroepiandrosterone sulfate(1-).
ARSJ controls production of dehydroepiandrosterone; phenols; sulfate.